Reaction: Glucosyl Phosphoglycerol (SA) = 2 Glycerol teichoic acid (n=25), unlinked, D-ala substituted + 2 Glycerol teichoic acid (n=25), unlinked, glucose substituted + 2 Glycerol teichoic acid (n=25), unlinked, unsubstituted
Not balanced or not checked.
Compounds:
- Glucosyl Phosphoglycerol (SA) (MNXM11696; biggM:glcp_SA)
- Glycerol teichoic acid (n=25), unlinked, D-ala substituted (MNXM11706; biggM:gtca2)
- Glycerol teichoic acid (n=25), unlinked, glucose substituted (MNXM11708; biggM:gtca3)
- Glycerol teichoic acid (n=25), unlinked, unsubstituted (MNXM11710; biggM:gtca1)

The same reaction in each source database:
- BiGG: Glucosyl Phosphoglycerol (SA) = 2 Glycerol teichoic acid (n=25), unlinked, unsubstituted + 2 Glycerol teichoic acid (n=25), unlinked, D-ala substituted + 2 Glycerol teichoic acid (n=25), unlinked, glucose substituted

Names: Glucosyl Phosphoglycerol Combination (SA)

Source identifiers: BiGG GLCPcom_SA
MetaNetX MNXR100216
